an anthocyanidin with a 3-hydroxy group (cpd37500) in ModelSEED biochemistry

formula C15O2R10, charge 0; SMILES *c1c(*)c(*)c(-c2[o+]c3c(*)c(*)c(*)c(*)c3c(*)c2[O-])c(*)c1*

ChEBI 134087

Formed in:
- 2 NAD + a (2R,3R)-flavan-3-ol <=> 2 NADH + 2 H+ + an anthocyanidin with a 3-hydroxy group (rxn48698)
- 2 NADP + a (2R,3R)-flavan-3-ol <=> 2 NADPH + 2 H+ + an anthocyanidin with a 3-hydroxy group (rxn48699)
- 2 NADP + a (2S,3R)-flavan-3-ol <=> 2 NADPH + 2 H+ + an anthocyanidin with a 3-hydroxy group (rxn53146)
- 2 NADP + a (2S,3S)-flavan-3-ol <=> 2 NADPH + 2 H+ + an anthocyanidin with a 3-hydroxy group (rxn53147)